Organism: Staphylococcus aureus (strain MW2)

Sub-pathway: 5-phospho-alpha-D-ribose 1-diphosphate from D-ribose 5-phosphate (route I)
Step 1 of 1: Ribose-phosphate pyrophosphokinase, gene prs (MW0455), UniProt P65238, EC 2.7.6.1
  D-ribose 5-phosphate + ATP = 5-phospho-alpha-D-ribose 1-diphosphate + AMP + H(+) [RHEA:15609]
  Cofactors: Mg(2+)
  Location: Cytoplasm
  Function: Involved in the biosynthesis of the central metabolite phospho-alpha-D-ribosyl-1-pyrophosphate (PRPP) via the transfer of pyrophosphoryl group from ATP to 1-hydroxyl of ribose-5-phosphate (Rib-5-P).
  Evidence for the pathway: by sequence model

Pathway: 5-phospho-alpha-D-ribose 1-diphosphate biosynthesis (metabolic intermediate biosynthesis) in Staphylococcus aureus (strain MW2).
